MNXR110577: 3,4,6-trichloro-cis-1,2-dihydroxycyclohexa-3,5-diene:NAD+ oxidoreductase

Reaction: NADH + 2 H(+) + 3,4,6-trichlorocatechol = (1S,2R)-3,4,6-trichlorocyclohexa-3,5-diene-1,2-diol + NAD(+)
Mass and charge balanced.
Compounds:
- NADH (MNXM10; chebi:57945), C21H27N7O14P2, charge -2, SMILES NC(=O)C1=CN([C@@H]2O[C@H](COP(=O)([O-])OP(=O)([O-])OC[C@H]3O[C@@H](N4C=NC5=C4N=CN=C5N)[C@H](O)[C@@H]3O)[C@@H](O)[C@H]2O)C=CC1
- H(+) (MNXM1; mnx:PROTON), H, charge 1, SMILES [H+]
- 3,4,6-trichlorocatechol (MNXM4980; chebi:134391), C6H2Cl3O2, charge -1, SMILES [O-]C1=C(O)C(Cl)=CC(Cl)=C1Cl
- (1S,2R)-3,4,6-trichlorocyclohexa-3,5-diene-1,2-diol (MNXM5359; chebi:19869), C6H5Cl3O2, charge 0, SMILES O[C@@H]1C(Cl)=CC(Cl)=C(Cl)[C@@H]1O
- NAD(+) (MNXM8; chebi:57540), C21H26N7O14P2, charge -1, SMILES NC(=O)C1=CC=C[N+]([C@@H]2O[C@H](COP(=O)([O-])OP(=O)([O-])OC[C@H]3O[C@@H](N4C=NC5=C4N=CN=C5N)[C@H](O)[C@@H]3O)[C@@H](O)[C@H]2O)=C1
EC numbers: 1.3.1.119 (chlorobenzene dihydrodiol dehydrogenase); 1.3.1.19 (cis-1,2-dihydrobenzene-1,2-diol dehydrogenase); 1.3.1.an

The same reaction in each source database:
- KEGG R06832 (3,4,6-trichloro-cis-1,2-dihydroxycyclohexa-3,5-diene:NAD+ oxidoreductase): 3,4,6-Trichloro-cis-1,2-dihydroxycyclohexa-3,5-diene + NAD+ <=> 3,4,6-Trichlorocatechol + NADH + H+
- MetaCyc RXN-9880: (1R,2S)-3,4,6-trichlorocyclohexa-3,5-diene-1,2-diol + NAD+ => 3,4,6-trichlorocatechol + NADH + 2 H+
- ModelSEED rxn04647 (cis-1,2-dihydrobenzene-1,2-diol:NAD+ oxidoreductase; R06832): NAD + 3,4,6-Trichloro-cis-1,2-dihydroxycyclohexa-3,5-diene = NADH + 2 H+ + 3,4,6-Trichlorocatechol
